Organism: Pelagibacter ubique (strain HTCC1062)

Member: Elongation factor P, gene efp (SAR11_0582), UniProt Q4FN36
  Location: Cytoplasm
  Function: Involved in peptide bond synthesis. Stimulates efficient translation and peptide-bond synthesis on native or reconstituted 70S ribosomes in vitro. Probably functions indirectly by altering the affinity of the ribosome for aminoacyl-tRNA, thus increasing their reactivity as acceptors for peptidyl transferase.
  Evidence for the pathway: by sequence model

Pathway: polypeptide chain elongation (protein biosynthesis) in Pelagibacter ubique (strain HTCC1062).
